Relations of Homo sapiens RHOT1 in Comparative Toxicogenomics Database, through Pathway Commons

RHOT1 is affected by 2-methylcholine [PMID 21179406]; Arsenic Trioxide [PMID 20458559]; Enterolactone [PMID 19167446]; N(alpha)-methyl-L-tryptophan [PMID 31054353]; afimoxifene [PMID 21233418]; aristolochic acid A [PMID 33212167]; benzo[a]pyrene [PMID 32234424]; bisphenol A [PMID 31601247, 34186270]; butanal [PMID 26079696]; cobalt dichloride [PMID 19376846]; copper(II) sulfate [PMID 19549813]; coumestrol [PMID 19167446]; cyclosporin A [PMID 25562108]; doxorubicin [PMID 29803840]; estrogen [PMID 21233418]; formaldehyde [PMID 23649840]; fulvestrant [PMID 31601247]; ivermectin [PMID 32959892]; paracetamol [PMID 21420995, 25704631]; quercetin [PMID 21632981]; sunitinib [PMID 31533062]; uranium atom [PMID 15672453]; valproic acid [PMID 25979313].